A KEGG ortholog group

Reactions catalysed:
GTP <=> 3',5'-Cyclic GMP + Diphosphate (R00434)

Pathways:
Purine metabolism (map00230)
Metabolic pathways (map01100)
Hormone signaling (map04081)

Diseases:
Congenital diarrhea (H01174)
Irritable bowel syndrome (H01615)
Meconium ileus (H03054)

Functional classification:
KEGG Orthology (KO) > Brite Hierarchies > Protein families: metabolism > Protein kinases
Enzymes > 4. Lyases > 4.6  Phosphorus-oxygen lyases > 4.6.1  Phosphorus-oxygen lyases (only sub-subclass identified to date) > 4.6.1.2  guanylate cyclase
Protein kinases > Serine/threonine kinases: Other > RGC family [OT]

This ortholog is heat-stable enterotoxin receptor.
KEGG ortholog K12320
Symbol: GUCY2C
EC: 4.6.1.2

Genes in model organisms:
Homo sapiens (human): GUCY2C
Mus musculus (house mouse): Gucy2c
Rattus norvegicus (rat): Gucy2c
Danio rerio (zebrafish): gucy2cb, gucy2ca

Cross-references:
GO: 0004383

References:
Singh S et al. Isolation and expression of a guanylate cyclase-coupled heat stable enterotoxin receptor cDNA from a human colonic cell line. Biochem Biophys Res Commun 179:1455-63 (1991) PMID:1718270
